Malonyl-CoA biosynthesis in Pelagibacter ubique (strain HTCC1062)

Class: Lipid metabolism

Sub-pathway: malonyl-CoA from acetyl-CoA
Step 1 of 1: Acetyl-coenzyme A carboxylase carboxyl transferase subunit alpha, gene accA (SAR11_0511), UniProt Q4FNA6, EC 2.1.3.15
  N(6)-carboxybiotinyl-L-lysyl-[protein] + acetyl-CoA = N(6)-biotinyl-L-lysyl-[protein] + malonyl-CoA [RHEA:54728]
  Location: Cytoplasm
  Function: Component of the acetyl coenzyme A carboxylase (ACC) complex. First, biotin carboxylase catalyzes the carboxylation of biotin on its carrier protein (BCCP) and then the CO(2) group is transferred by the carboxyltransferase to acetyl-CoA to form malonyl-CoA.
  Evidence for the pathway: by sequence model
Step 1 of 1: Acetyl-coenzyme A carboxylase carboxyl transferase subunit beta, gene accD (SAR11_0486), UniProt Q4FND1, EC 2.1.3.15
  N(6)-carboxybiotinyl-L-lysyl-[protein] + acetyl-CoA = N(6)-biotinyl-L-lysyl-[protein] + malonyl-CoA [RHEA:54728]
  Cofactors: Zn(2+)
  Location: Cytoplasm
  Evidence for the pathway: by sequence model
